alpha-linolenate biosynthesis I (plants and red algae) (MetaCyc pathway; reactions matched in BKMS-react)

1. [glycerolipid]-linoleate + ferrocytochrome b5 + dioxygen + H+ = [glycerolipid]-alpha-linolenate + ferricytochrome b5 + H2O
   enzyme: acyl-lipid omega-3 desaturase (cytochrome b5) (EC 1.14.19.25) [Arabidopsis thaliana FAD3]
   note: natural substrates, protein
   ids: MetaCyc RXN-16046
2. [glycerolipid]-linoleate + reduced ferredoxin [iron-sulfur] cluster + dioxygen + H+ = [glycerolipid]-alpha-linolenate + oxidized ferredoxin [iron-sulfur] cluster + H2O
   enzyme: sn-2 acyl-lipid omega-3 desaturase (ferredoxin) (EC 1.14.19.35) [Arabidopsis thaliana FAD7, FAD8]
   note: natural substrates, generic, protein
   ids: MetaCyc RXN-9667
Gene names in square brackets are Swiss-Prot proteins with that EC number.